Target: MGST1
Organism: Homo sapiens
Identifier: P10620
Protein name: Microsomal glutathione S-transferase 1

Regulation collected from pathway and interaction resources:
SP1 (Transcription factor Sp1) activates MGST1 [SPIKE; PMID 12818425]
MYC (Myc proto-oncogene protein) induces transcription of MGST1 [DoRothEA-A, HTRI, HTRIdb, RegNetwork, TFactS, TRED, DoRothEA confidence A; PMID 11983916, 12695333, 14519204]
Binding partners, no direction known: LTC4S [HPRD, InnateDB; PMID 11034337, 7663172, 8954909]

Intercellular roles and location: intracellular, transmembrane, transmembrane predicted